Serotonin and anxiety
Homo sapiens pathway, WikiPathways WP3947
This pathway was inferred from Mus musculus pathway "Serotonin and anxiety", WP2141 revision 89967, with a 80.0% conversion rate.
Classified as: anxiety disorder; altered calcineurin signaling pathway; serotonin signaling pathway; calcium/calmodulin dependent kinase 1 signaling pathway; serotonergic neuron; calcium/calmodulin dependent kinase signaling pathway

Benekareddy et al observed the phenomenon that rats who were maternally separated show increased levels of induced anxiety-related behaviour during adulthood. Type 2 serotonin receptors have been implicated in anxiety related behaviour and may be suitable targets for reducing anxiety response. Benekareddy et al report that treatment with ketanserin (a serotonergic antagonist) during postnatal life blocked the long-lasting effects of maternal separation on anxiety behavior in the open field test and the elevated plus maze. Immediate Early Genes such as Arc have been found to be significantly affected in expression (Benekareddy et al). The downstream and upstream gene products of Arc were partly elucidated and presented in a pathway.

Proteins on this pathway have targeted assays available via the CPTAC Assay Portal.

Note that part of this pathway is based on results obtained from research done in rattus norvegicus.

Interactions:
- GRM1 leads to Ca²⁺ (dashed line)
- Ca²⁺ leads to GRM1:EEF2K complex
- GRM1:EEF2K complex leads to GRM1 (dashed line)
- GRM1:EEF2K complex leads to EEF2K (dashed line)
- GRM1 inhibits FMR1 [nucleus]
- FMR1 [nucleus] inhibits ARC [nucleus]
- ARC [nucleus] leads to ARC
- ARC leads to ARC (dashed line)
- ARC leads to PPP3CA
- PPP3CA leads to TRPV1
- PPP3CA inhibits ARC
- TRPV1 stimulates Anxiety
- eEF2 leads to eEF2-P (catalysed by EEF2K)
- eEF2-P leads to eEF2-P [nucleus] (dashed line)
- eEF2-P [nucleus] stimulates ARC [nucleus]
- (HTR2C, HTR2A) leads to FOS
- (HTR2C, HTR2A) leads to ARC
- (HTR2C, HTR2A) leads to CRH
- CRH leads to POMC
- Ketanserin inhibits HTR2C
- Ketanserin inhibits HTR2A
- Ketanserin inhibits ADRA1A (PMID 2459516)
- Ketanserin inhibits HTR1A
- HTR1A leads to CRH
- E-box [nucleus] -> ARC [nucleus] (transcription/translation)
- DOC leads to THDOC (catalysed by POMC)
- THDOC stimulates Chronic stress
- THDOC leads to GABRA1
- Ca²⁺ leads to ARC (dashed line)
- ARC leads to Ca²⁺ (dashed line)

Also drawn, without a connecting line: PRKCB; PLEK; PLCD4

Genes and proteins (19): PLCD4, PLEK, POMC, GRM1, TRPV1, PRKCB, CAMK2B, FMR1, EEF2K, EEF2, CRH, PPP3CA, GABRA1, ARC, HTR2C, FOS, HTR1A, ADRA1A, HTR2A

Metabolites: THDOC (PubChem-compound 91475), Ketanserin (PubChem-compound 3822), Ca²⁺ (CHEBI:29108), DOC (PubChem-compound 6166)

Diagram labels: Serotonergic neuron; Dissociation; De novo synthesis; Nucleus; Miscellaneous genes possibly involved; Positive allosteric modulation
Notes on components:
- GRM1: G-protein-coupled phosphatidylinositol-calcium second messenger system
- PRKCB: Protein kinase C
- EEF2K: "eEF2K" originally
- GABRA1: GABA a receptor
- EEF2K: Phosphorylates eEF2. "eEF2K" originally
- ARC: Calcium ion channel
Literature for components:
- PLCD4: PMID 21959103
- Ketanserin: PMID 21959103
- Ca²⁺: PMID 19005037
- TRPV1: PMID 22260796
- PPP3CA: PMID 15546853, 22260796
- Anxiety: PMID 22260796
- ARC: PMID 15546853
- HTR1A: PMID 2459516
- ARC: PMID 21959103, 15546853
- ARC: PMID 19005037
- Chronic stress: PMID 16325348
References:
- Bramham CR et al. (2008) The immediate early gene arc/arg3.1: regulation, mechanisms, and function. J Neurosci. PMID 19005037
- Jensen T et al. (2012) Calcineurin is required for TRPV1-induced long-term depression of hippocampal interneurons. Neurosci Lett. PMID 22260796
- Reddy DS (2006) Physiological role of adrenal deoxycorticosterone-derived neuroactive steroids in stress-sensitive conditions. Neuroscience. PMID 16325348
- Shuttleworth TJ et al. (2004) ARC channels: a novel pathway for receptor-activated calcium entry. Physiology (Bethesda). PMID 15546853
- van der Starre PJ et al. (1988) The alpha-adrenergic receptor blocking effect of ketanserin and the interaction between alpha-adrenergic and S2-serotonergic receptor blockade. J Cardiovasc Pharmacol. PMID 2459516
- Benekareddy M et al. (2011) Postnatal serotonin type 2 receptor blockade prevents the emergence of anxiety behavior, dysregulated stress-induced immediate early gene responses, and specific transcriptional changes that arise following early life stress. Biol Psychiatry. PMID 21959103